UGP1 (SGD:S000001518)
Organism: Saccharomyces cerevisiae S288C
Type: Gene Ontology causal activity model

Annotated activities:
- UGP1 has UTP:glucose-1-phosphate uridylyltransferase activity [mutant phenotype: PMID 7588797]
- UGP1 acts in UDP-alpha-D-glucose metabolic process [mutant phenotype: PMID 7588797]
- UGP1 acts in (1->6)-beta-D-glucan biosynthetic process [mutant phenotype: PMID 17531808]
- UGP1 acts in trehalose biosynthetic process [genetic interaction: PMID 9252577]
- UGP1 acts in glycogen biosynthetic process [genetic interaction: PMID 9252577]
- UGP1 has uridylyltransferase activity [direct assay: PMID 22580055]
Other statements:
- UGP1 (located in cytoplasm) [high throughput direct assay: PMID 14562095]
- UGP1 (located in cytoplasmic stress granule) [high throughput direct assay: PMID 26777405]
- UGP1 (located in plasma membrane) [high throughput direct assay: PMID 16622836]